# NAE1
Organism: Homo sapiens
Identifier: Q13564
Protein name: NEDD8-activating enzyme E1 regulatory subunit

Regulation collected from pathway and interaction resources:
APP (Amyloid-beta precursor protein) activates NAE1 [HINT, HPRD, KEGG, SIGNOR, SPIKE; PMID 8626687, 25568892, 16189514]
TP53BP2 (Apoptosis-stimulating of p53 protein 2) inhibits NAE1 [HPRD, SPIKE, Wang; PMID 12694406, 8626687, 16713569]
MYC (Myc proto-oncogene protein) activates NAE1 [SPIKE; PMID 17093053]
TRIP12 (E3 ubiquitin-protein ligase TRIP12) inhibits NAE1 [SIGNOR; PMID 18627766]
Binding partners, no direction known: NEDD8 [HINT, HPRD, InnateDB, Lit-BM-17, SPIKE; PMID 14690597, 17220875, 18264111, 18652489, 20129059, 33857374, 16620772, 21145461, 16503656, 18274552, 17145710]; UBA3 [AlzPathway, BioGRID, HINT, HPRD, HuRI, Lit-BM-17, SPIKE; PMID 15192323, 12646924, 12740388, 9694792, 10207026, 10722740, 14690597, 15361859, 17220875, 18264111, 18652489, 20129059, 29973603, 17145710]; UBE2M [HINT, IntAct, Lit-BM-17, SPIKE; PMID 17220875, 17353931, 18652489, 19250909, 33857374, 33961781, 35271311, 17145710]; UBQLN4 [HPRD, SPIKE; PMID 16169070, 16713569]

Intercellular roles and location: intracellular, plasma membrane
SIGNOR pathways: Alzheimer